Kinetic measurements of one enzymatic reaction
Mus musculus: enzyme, Slc16a1 (P53986). Source: The kinetics, substrate and inhibitor specificity of the lactate transporter of Ehrlich-Lettre tumour cells studied with the intracellular pH indicator BCECF (PMID 7818477).
  - forward direction; tissue Ehrlich ascites tumor cell; pH 7.4, 25 °C; concentration(L-2-Chloropropanoate) 0.0005 to 0.01 M, Km(L-2-Chloropropanoate) 0.00076 ± 0.0001 M, rate const. 0.006517 ± 0.0003333 s^-1, Vmax 0.000215 ± 1.55e-05 M s^-1
Rattus norvegicus: enzyme, Slc16a1 (P53987). Source: The kinetics, substrate, and inhibitor specificity of the monocarboxylate (lactate) transporter of rat liver cells determined using the fluorescent intracellular pH indicator, 2',7'-bis(carboxyethyl)-5(6)-carboxyfluorescein (PMID 8557697).
  - forward direction; tissue hepatocyte; rate law Michaelis-Menten; pH 7.4, 25 °C; Vmax 0.0001867 ± 4.167e-05 M s^-1, Km(L-2-Chloropropanoate) 0.0013 ± 0.00015 M
  - forward direction; tissue hepatocyte; rate law Michaelis-Menten; pH 7.4, 4 °C; Km(L-2-Chloropropanoate) 0.00078 ± 0.00022 M

Reaction: L-2-Chloropropanoate <-> L-2-Chloropropanoate (SABIO-RK)